MNXR168726: reaction in the MetaNetX namespace

Reaction: N-(octanoyl)-sphing-4-enine-1-phosphate [side 1] = N-(octanoyl)-sphing-4-enine-1-phosphate [side 2]
Mass and charge balanced. Transport between compartments.
Compounds:
- N-(octanoyl)-sphing-4-enine-1-phosphate (MNXM46170; chebi:85376), C26H50NO6P, charge -2, SMILES CCCCCCCCCCCCC/C=C/[C@@H](O)[C@H](COP(=O)([O-])[O-])NC(=O)CCCCCCC

The same reaction in each source database:
- Rhea 45692: N-(octanoyl)-sphing-4-enine-1-phosphate(in) = N-(octanoyl)-sphing-4-enine-1-phosphate(out)
